KDM1A (Homo sapiens): relations recorded in PhosphoSitePlus

KDM1A has its phosphorylation controlled by CSNK1A1 [PMID 27501329]; CSNK2A1 [PMID 15302935, 18452278, 18669648, 18691976, 19369195, 19413330 and 31 more]; GSK3B [PMID 27501329]; PLK1 [PMID 18669648, 19415658, 20363803, 21712546, 21983960, 22115753 and 2 more].